Organism: Arabidopsis thaliana

Ligands in cell-cell communication lists:
- CLE26 (CLAVATA3/ESR (CLE)-related protein 26): listed by PlantPhoneDB; from IntAct; from BIOGRID

Receptor: AT5G59650